MNXR143234: Mannose inositol phosphorylceramide synthase ceramide 2 26C (yeast specific)

Reaction: 100 GDP (MNXM1103285) + Mannose inositol phosphorylceramide ceramide 2 26C (yeast specific) (MNXM12211) = 100 GDP-alpha-D-mannose (MNXM1104188) + Inositol phosphorylceramide ceramide 2 26C (yeast specific) (MNXM11887)
Not balanced or not checked.
Compounds:
- GDP (MNXM1103285; chebi:58189), C10H12N5O11P2, charge -3, SMILES NC1=NC2=C(N=CN2[C@@H]2O[C@H](COP(=O)([O-])OP(=O)([O-])[O-])[C@@H](O)[C@H]2O)C(=O)N1
- Mannose inositol phosphorylceramide ceramide 2 26C (yeast specific) (MNXM12211; biggM:mipc226_SC)
- GDP-alpha-D-mannose (MNXM1104188; chebi:57527), C16H23N5O16P2, charge -2, SMILES NC1=NC2=C(N=CN2[C@@H]2O[C@H](COP(=O)([O-])OP(=O)([O-])O[C@H]3O[C@H](CO)[C@@H](O)[C@H](O)[C@@H]3O)[C@@H](O)[C@H]2O)C(=O)N1
- Inositol phosphorylceramide ceramide 2 26C (yeast specific) (MNXM11887; biggM:ipc226_SC)

The same reaction in each source database:
- BiGG MIPCS226_SC (Mannose inositol phosphorylceramide synthase ceramide 2 26C (yeast specific)): GDP C10H12N5O11P2 + H+ + 0.01 Mannose inositol phosphorylceramide  ceramide 2  26C   yeast specific C5600H10900N100O1700P100 = GDP-D-mannose + 0.01 Inositol phosphorylceramide  ceramide 2  26C   yeast specific C5000H9900N100O1200P100
